Organism: Homo sapiens

Subunits
AT-rich interactive domain-containing protein 1B (ARID1B, UniProt Q8NFD5). Involved in transcriptional activation and repression of select genes by chromatin remodeling (alteration of DNA-nucleosome topology). Belongs to the neural progenitors-specific chromatin remodeling complex (npBAF complex) and the neuron-specific chromatin remodeling complex (nBAF complex). During neural development a switch from a stem/progenitor to a post-mitotic chromatin remodeling mechanism occurs as neurons exit the cell cycle and become committed to their adult state. The transition from proliferating neural stem/progenitor cells to post-mitotic neurons requires a switch in subunit composition of the npBAF and nBAF complexes. As neural progenitors exit mitosis and differentiate into neurons, npBAF complexes which contain ACTL6A/BAF53A and PHF10/BAF45A, are exchanged for homologous alternative ACTL6B/BAF53B and DPF1/BAF45B or DPF3/BAF45C subunits in neuron-specific complexes (nBAF). The npBAF complex is essential for the self-renewal/proliferative capacity of the multipotent neural stem cells. The nBAF complex along with CREST plays a role regulating the activity of genes essential for dendrite growth (By similarity). Binds DNA non-specifically.
CREB-binding protein (CREBBP, UniProt Q92793), EC 2.3.1.48. Acetylates histones, giving a specific tag for transcriptional activation. Also acetylates non-histone proteins, like NCOA3 and FOXO1. Binds specifically to phosphorylated CREB and enhances its transcriptional activity toward cAMP-responsive genes. Acts as a coactivator of ALX1 in the presence of EP300.
Nuclear receptor coactivator 3 (NCOA3, UniProt Q9Y6Q9), EC 2.3.1.48. Nuclear receptor coactivator that directly binds nuclear receptors and stimulates the transcriptional activities in a hormone-dependent fashion. Plays a central role in creating a multisubunit coactivator complex, which probably acts via remodeling of chromatin. Involved in the coactivation of different nuclear receptors, such as for steroids (GR and ER), retinoids (RARs and RXRs), thyroid hormone (TRs), vitamin D3 (VDR) and prostanoids (PPARs). Displays histone acetyltransferase activity. Also involved in the coactivation of the NF-kappa-B pathway via its interaction with the NFKB1 subunit. Interacts with PSMB9.
Mothers against decapentaplegic homolog 2 (SMAD2, UniProt Q15796). Receptor-regulated SMAD (R-SMAD) that is an intracellular signal transducer and transcriptional modulator activated by TGF-beta (transforming growth factor) and activin type 1 receptor kinases. Binds the TRE element in the promoter region of many genes that are regulated by TGF-beta and, on formation of the SMAD2/SMAD4 complex, activates transcription. May act as a tumor suppressor in colorectal carcinoma. Positively regulates PDPK1 kinase activity by stimulating its dissociation from the 14-3-3 protein YWHAQ which acts as a negative regulator.
Mothers against decapentaplegic homolog 3 (SMAD3, UniProt P84022). Receptor-regulated SMAD (R-SMAD) that is an intracellular signal transducer and transcriptional modulator activated by TGF-beta (transforming growth factor) and activin type 1 receptor kinases. Binds the TRE element in the promoter region of many genes that are regulated by TGF-beta and, on formation of the SMAD3/SMAD4 complex, activates transcription. Also can form a SMAD3/SMAD4/JUN/FOS complex at the AP-1/SMAD site to regulate TGF-beta-mediated transcription. Has an inhibitory effect on wound healing probably by modulating both growth and migration of primary keratinocytes and by altering the TGF-mediated chemotaxis of monocytes. This effect on wound healing appears to be hormone-sensitive. Regulator of chondrogenesis and osteogenesis and inhibits early healing of bone fractures. Positively regulates PDPK1 kinase activity by stimulating its dissociation from the 14-3-3 protein YWHAQ which acts as a negative regulator.
Mothers against decapentaplegic homolog 4 (SMAD4, UniProt Q13485). In muscle physiology, plays a central role in the balance between atrophy and hypertrophy. When recruited by MSTN, promotes atrophy response via phosphorylated SMAD2/4. MSTN decrease causes SMAD4 release and subsequent recruitment by the BMP pathway to promote hypertrophy via phosphorylated SMAD1/5/8. Acts synergistically with SMAD1 and YY1 in bone morphogenetic protein (BMP)-mediated cardiac-specific gene expression. Binds to SMAD binding elements (SBEs) (5'-GTCT/AGAC-3') within BMP response element (BMPRE) of cardiac activating regions (By similarity). Common SMAD (co-SMAD) is the coactivator and mediator of signal transduction by TGF-beta (transforming growth factor). Component of the heterotrimeric SMAD2/SMAD3-SMAD4 complex that forms in the nucleus and is required for the TGF-mediated signaling. Promotes binding of the SMAD2/SMAD4/FAST-1 complex to DNA and provides an activation function required for SMAD1 or SMAD2 to stimulate transcription. Component of the multimeric SMAD3/SMAD4/JUN/FOS complex which forms at the AP1 promoter site; required for synergistic transcriptional activity in response to TGF-beta. May act as a tumor suppressor. Positively regulates PDPK1 kinase activity by stimulating its dissociation from the 14-3-3 protein YWHAQ which acts as a negative regulator.
Transcription activator BRG1 (SMARCA4, UniProt P51532), EC 3.6.4.-. Transcriptional coactivator cooperating with nuclear hormone receptors to potentiate transcriptional activation. Component of the CREST-BRG1 complex, a multiprotein complex that regulates promoter activation by orchestrating a calcium-dependent release of a repressor complex and a recruitment of an activator complex. In resting neurons, transcription of the c-FOS promoter is inhibited by BRG1-dependent recruitment of a phospho-RB1-HDAC repressor complex. Upon calcium influx, RB1 is dephosphorylated by calcineurin, which leads to release of the repressor complex. At the same time, there is increased recruitment of CREBBP to the promoter by a CREST-dependent mechanism, which leads to transcriptional activation. The CREST-BRG1 complex also binds to the NR2B promoter, and activity-dependent induction of NR2B expression involves a release of HDAC1 and recruitment of CREBBP. Belongs to the neural progenitors-specific chromatin remodeling complex (npBAF complex) and the neuron-specific chromatin remodeling complex (nBAF complex). During neural development a switch from a stem/progenitor to a post-mitotic chromatin remodeling mechanism occurs as neurons exit the cell cycle and become committed to their adult state. The transition from proliferating neural stem/progenitor cells to post-mitotic neurons requires a switch in subunit composition of the npBAF and nBAF complexes. As neural progenitors exit mitosis and differentiate into neurons, npBAF complexes which contain ACTL6A/BAF53A and PHF10/BAF45A, are exchanged for homologous alternative ACTL6B/BAF53B and DPF1/BAF45B or DPF3/BAF45C subunits in neuron-specific complexes (nBAF). The npBAF complex is essential for the self-renewal/proliferative capacity of the multipotent neural stem cells. The nBAF complex along with CREST plays a role regulating the activity of genes essential for dendrite growth. SMARCA4/BAF190A may promote neural stem cell self-renewal/proliferation by enhancing Notch-dependent proliferative signals, while concurrently making the neural stem cell insensitive to SHH-dependent differentiating cues (By similarity). Acts as a corepressor of ZEB1 to regulate E-cadherin transcription and is required for induction of epithelial-mesenchymal transition (EMT) by ZEB1.
SWI/SNF complex subunit SMARCC1 (SMARCC1, UniProt Q92922). Involved in transcriptional activation and repression of select genes by chromatin remodeling (alteration of DNA-nucleosome topology). May stimulate the ATPase activity of the catalytic subunit of the complex. Belongs to the neural progenitors-specific chromatin remodeling complex (npBAF complex) and the neuron-specific chromatin remodeling complex (nBAF complex). During neural development a switch from a stem/progenitor to a post-mitotic chromatin remodeling mechanism occurs as neurons exit the cell cycle and become committed to their adult state. The transition from proliferating neural stem/progenitor cells to post-mitotic neurons requires a switch in subunit composition of the npBAF and nBAF complexes. As neural progenitors exit mitosis and differentiate into neurons, npBAF complexes which contain ACTL6A/BAF53A and PHF10/BAF45A, are exchanged for homologous alternative ACTL6B/BAF53B and DPF1/BAF45B or DPF3/BAF45C subunits in neuron-specific complexes (nBAF). The npBAF complex is essential for the self-renewal/proliferative capacity of the multipotent neural stem cells. The nBAF complex along with CREST plays a role regulating the activity of genes essential for dendrite growth (By similarity).
SWI/SNF complex subunit SMARCC2 (SMARCC2, UniProt Q8TAQ2). Involved in transcriptional activation and repression of select genes by chromatin remodeling (alteration of DNA-nucleosome topology). Can stimulate the ATPase activity of the catalytic subunit of these complexes. May be required for CoREST dependent repression of neuronal specific gene promoters in non-neuronal cells. Belongs to the neural progenitors-specific chromatin remodeling complex (npBAF complex) and the neuron-specific chromatin remodeling complex (nBAF complex). During neural development a switch from a stem/progenitor to a post-mitotic chromatin remodeling mechanism occurs as neurons exit the cell cycle and become committed to their adult state. The transition from proliferating neural stem/progenitor cells to post-mitotic neurons requires a switch in subunit composition of the npBAF and nBAF complexes. As neural progenitors exit mitosis and differentiate into neurons, npBAF complexes which contain ACTL6A/BAF53A and PHF10/BAF45A, are exchanged for homologous alternative ACTL6B/BAF53B and DPF1/BAF45B or DPF3/BAF45C subunits in neuron-specific complexes (nBAF). The npBAF complex is essential for the self-renewal/proliferative capacity of the multipotent neural stem cells. The nBAF complex along with CREST plays a role regulating the activity of genes essential for dendrite growth (By similarity).
E3 ubiquitin-protein ligase TRIM33 (TRIM33, UniProt Q9UPN9), EC 6.3.2.-. Acts as an E3 ubiquitin-protein ligase. Promotes SMAD4 ubiquitination, nuclear exclusion and degradation via the ubiquitin proteasome pathway. According to PubMed:16751102, does not promote a decrease in the level of endogenous SMAD4. May act as a transcriptional repressor. Inhibits the transcriptional response to TGF-beta/BMP signaling cascade. Plays a role in the control of cell proliferation. Its association with SMAD2 and SMAD3 stimulates erythroid differentiation of hematopoietic stem/progenitor. Monoubiquitinates SMAD4 and acts as an inhibitor of SMAD4-dependent TGF-beta/BMP signaling cascade (Monoubiquitination of SMAD4 hampers its ability to form a stable complex with activated SMAD2/3 resulting in inhibition of TGF- beta/BMP signaling cascade)

Enzyme or complex: RSmad complex